Zearalenone
Danio rerio, Comparative Toxicogenomics Database, MeSH D015025

Zearalenone results in decreased expression of mRNA:
- apaf1, baxa, bcl2a, casp3a, casp9, ccl34a.4, crhb, cxcl18b, esr1, esr2b, tg, thraa, thrb, tshba, vtg1 (PMID 37011514)

Zearalenone results in increased expression of mRNA:
- cyp19a1a, cyp19a1b, esr1, hsd17b1, hsd3b2, star, vtg1 (PMID 29923290)
- cxcl8a (PMID 37011514)

Zearalenone results in decreased activity of protein:
- casp3a, cat (PMID 37011514)

Zearalenone affects the expression of mRNA:
- cat, ugt1ab (PMID 37011514)

Zearalenone analog results in increased activity of protein:
- esr1 (PMID 25106122)

Zearalenone results in increased activity of protein:
- esr1 (PMID 25106122)

Interactions in context:
- Zearalenone promotes the reaction [trifloxystrobin results in decreased expression of APAF1 mRNA] (PMID 37011514)
- Zearalenone affects the reaction [trifloxystrobin results in increased expression of BAXA mRNA] (PMID 37011514)
- Zearalenone affects the reaction [trifloxystrobin results in decreased expression of BCL2A mRNA] (PMID 37011514)
- trifloxystrobin inhibits the reaction [Zearalenone results in decreased activity of CASP3 protein] (PMID 37011514)
- Zearalenone affects the reaction [trifloxystrobin results in decreased expression of CASP3A mRNA] (PMID 37011514)
- Zearalenone affects the reaction [trifloxystrobin results in decreased expression of CASP9 mRNA] (PMID 37011514)
- Zearalenone affects the reaction [trifloxystrobin results in increased activity of CASP9 protein] (PMID 37011514)
- [trifloxystrobin co-treated with Zearalenone] results in decreased activity of CAT protein (PMID 37011514)
- Zearalenone inhibits the reaction [trifloxystrobin results in increased expression of CCL34A.4 mRNA] (PMID 37011514)
- Zearalenone affects the reaction [trifloxystrobin affects the expression of CRHB mRNA] (PMID 37011514)
- Zearalenone affects the reaction [trifloxystrobin affects the expression of CXCL18B mRNA] (PMID 37011514)
- Zearalenone inhibits the reaction [trifloxystrobin results in increased expression of CXCL8A mRNA] (PMID 37011514)
- Zearalenone affects the reaction [trifloxystrobin results in decreased expression of DIO1 mRNA] (PMID 37011514)
- Zearalenone affects the reaction [trifloxystrobin results in decreased expression of ESR1 mRNA] (PMID 37011514)
- Zearalenone binds to and results in increased activity of ESR1 protein (PMID 33049310)
- Zearalenone binds to and results in increased activity of ESR2A protein (PMID 33049310)
- Zearalenone affects the reaction [trifloxystrobin results in decreased expression of ESR2B mRNA] (PMID 37011514)
- Zearalenone binds to and results in increased activity of ESR2B protein (PMID 33049310)
- Zearalenone affects the reaction [trifloxystrobin results in decreased expression of GPX1A mRNA] (PMID 37011514)
- Zearalenone affects the reaction [trifloxystrobin results in increased expression of IL1B mRNA] (PMID 37011514)
- Zearalenone affects the reaction [trifloxystrobin results in increased expression of SOD2 mRNA] (PMID 37011514)
- Zearalenone affects the reaction [trifloxystrobin results in decreased expression of TG mRNA] (PMID 37011514)
- Zearalenone affects the reaction [trifloxystrobin results in increased expression of THRAA mRNA] (PMID 37011514)
- Zearalenone affects the reaction [trifloxystrobin results in decreased expression of THRB mRNA] (PMID 37011514)
- [Zearalenone co-treated with trifloxystrobin] affects the expression of TP53 mRNA (PMID 37011514)
- Zearalenone affects the reaction [trifloxystrobin affects the expression of TSHBA mRNA] (PMID 37011514)
- Zearalenone affects the reaction [trifloxystrobin results in decreased expression of UGT1AB mRNA] (PMID 37011514)
- trifloxystrobin affects the reaction [Zearalenone results in decreased expression of VTG1 protein] (PMID 37011514)
- Zearalenone affects the reaction [trifloxystrobin results in decreased expression of VTG1 mRNA] (PMID 37011514)
- Zearalenone affects the reaction [trifloxystrobin results in decreased expression of VTG1 protein] (PMID 37011514)

Effects on cell and tissue processes:
- Zearalenone affects the reaction [trifloxystrobin results in decreased carboxylesterase activity], in Embryo, Nonmammalian (PMID 37011514)
- [Zearalenone co-treated with trifloxystrobin] affects detection of oxidative stress, in Embryo, Nonmammalian (PMID 37011514)
- [[Zearalenone co-treated with trifloxystrobin] affects detection of oxidative stress] which results in decreased abundance of Malondialdehyde, in Embryo, Nonmammalian (PMID 37011514)
- [trifloxystrobin co-treated with Zearalenone] results in decreased glutathione transferase activity, in Embryo, Nonmammalian (PMID 37011514)
- Zearalenone results in decreased glutathione transferase activity, in Embryo, Nonmammalian (PMID 37011514)
- [Zearalenone co-treated with trifloxystrobin] results in decreased superoxide dismutase activity, in Embryo, Nonmammalian (PMID 37011514)
- Zearalenone affects the reaction [[trifloxystrobin affects thyroid hormone metabolic process] which results in decreased abundance of Thyroxine], in Embryo, Nonmammalian (PMID 37011514)
- Zearalenone affects the reaction [[trifloxystrobin affects thyroid hormone metabolic process] which results in decreased abundance of Triiodothyronine], in Embryo, Nonmammalian (PMID 37011514)
